A mathematical model (Homo sapiens)

Compartments: clove leaves/buds plasma membrane; clove leaves/buds cytosol; AutoState_cell; cell

Species
- COMT: symbol Protein266; in AutoState_cell; initial 1; UniProt P21964 COMT
- CAD: symbol Protein2335; in AutoState_cell; initial 1; UniProt P27708 CAD
- AAT: symbol Protein7618; in AutoState_cell; initial 1; UniProt P53219 IMO32
- ABC transporter: symbol Protein17799; in clove leaves/buds plasma membrane; initial 1; UniProt Q8ST66 abcG18
- CSE: symbol Protein23405; in AutoState_cell; initial 1; UniProt Q9C942 CSE
- C4H: symbol Protein30000; in AutoState_cell; initial 1; UniProt Q94IP1 CYP73A33
- 4CL: symbol Protein30001; in AutoState_cell; initial 1; UniProt O24540 4CL
- HCT: symbol Protein30002; in AutoState_cell; initial 1; UniProt Q9FI78 HST
- C3′H: symbol Protein30003; in AutoState_cell; initial 1; UniProt O22203 CYP98A3
- CCoAOMT: symbol Protein30004; in AutoState_cell; initial 1; UniProt Q8H9B6 CCOAOMT
- F5H: symbol Protein30005; in AutoState_cell; initial 1; UniProt A0A0K8WML4
- CCR: symbol Protein30006; in AutoState_cell; initial 1; UniProt O00590 ACKR2
- CFAT: symbol Protein30007; in AutoState_cell; initial 1; UniProt A1XWY7 CFAT
- EGS: symbol Protein30008; in AutoState_cell; initial 1; UniProt Unknown
- IGS: symbol Protein30009; in AutoState_cell; initial 1; UniProt Q8T9X3
- hydrolase: symbol Protein30010; in AutoState_cell; initial 1; UniProt P28039 AOAH
- esterase: symbol Protein30011; in AutoState_cell; initial 1; UniProt P06276 BCHE
- PAL: symbol Protein44664; in AutoState_cell; initial 1; UniProt D0IBF8
- phenylalanine: symbol Compound104; in AutoState_cell; initial 1; CHEBI:17295; HMDB HMDB0000159; KEGG C02057; PubChem 6140
- cinnamate: symbol Compound442; in AutoState_cell; initial 1; CHEBI:35699; HMDB HMDB0000567; KEGG C00423; PubChem 5372954
- ferulate: symbol Compound761; in AutoState_cell; initial 1; CHEBI:17620; HMDB HMDB0000954; KEGG C01494; PubChem 445858
- caffeate: symbol Compound1313; in AutoState_cell; initial 1; CHEBI:17395; HMDB HMDB0001964; KEGG C01197; PubChem 1549111
- p-coumarate: symbol Compound1366; in AutoState_cell; initial 1; CHEBI:32374; HMDB HMDB0002035; KEGG C00811; PubChem 637542
- shikimate: symbol Compound1769; in AutoState_cell; initial 1; CHEBI:16119; HMDB HMDB0003070; KEGG C00493; PubChem 8742
- coumaryl alcohol: symbol Compound1949; in AutoState_cell; initial 1; CHEBI:64555; HMDB HMDB0003654; KEGG C02646; PubChem 5280535
- isoeugenol: symbol Compound2572; in AutoState_cell; initial 1; CHEBI:50545; HMDB HMDB0005802; KEGG C10469; PubChem 853433
- eugenol: symbol Compound2577; in clove leaves/buds cytosol; initial 1; CHEBI:4917; HMDB HMDB0005809; KEGG C10453; PubChem 3314
- coniferyl alcohol: symbol Compound8119; in AutoState_cell; initial 1; CHEBI:17745; HMDB HMDB0012915; KEGG C00590; PubChem 1549095
- sinapyl alcohol: symbol Compound8194; in AutoState_cell; initial 1; CHEBI:64557; HMDB HMDB0013070; KEGG C02325; PubChem 5280507
- chavicol: symbol Compound15162; in AutoState_cell; initial 1; CHEBI:50158; HMDB HMDB0034107; KEGG C16930; PubChem 68148
- eugenol acetate: symbol Compound15177; in clove leaves/buds cytosol; initial 1; HMDB HMDB0034122; KEGG C10427; PubChem 7136
- isoeugenol acetate: symbol Compound15190; in AutoState_cell; initial 1; HMDB HMDB0034135; PubChem 1715136
- coniferyl acetate: symbol Compound20000; in AutoState_cell; initial 1; KEGG C20225
- coumaryl acetate: symbol Compound20001; in AutoState_cell; initial 1; KEGG C20465
- chavicol acetate: symbol Compound20002; in AutoState_cell; initial 1; KEGG C10426
- p-coumaroyl shikimate: symbol Compound20003; in AutoState_cell; initial 1; KEGG C02947
- caffeoyl shikimate: symbol Compound20004; in AutoState_cell; initial 1
- p-coumaroyl-CoA: symbol Compound41476; in AutoState_cell; initial 1; CHEBI:15499; HMDB HMDB0060153; KEGG C00223; PubChem 324
- caffeoyl-CoA: symbol Compound96922; in AutoState_cell; initial 1; CHEBI:87449; KEGG C00323; PubChem 11966126
- feruloyl-CoA: symbol Compound96923; in AutoState_cell; initial 1; CHEBI:15511; KEGG C00406; PubChem 11966129
- coniferyl aldehyde: symbol Compound108920; in AutoState_cell; initial 1; CHEBI:16547; KEGG C02666; PubChem 5637
- 5-hydroxyconiferaldehyde: symbol Compound108922; in AutoState_cell; initial 1; CHEBI:31134; KEGG C12204; PubChem 14350

Reactions
1. phenylalanine → coumaryl alcohol (biochemical reaction): phenylalanine => coumaryl alcohol
   enzymatic catalyst: PAL
2. coniferyl aldehyde → coniferyl alcohol (biochemical reaction): coniferyl aldehyde => coniferyl alcohol
   enzymatic catalysts: CCR, CAD
3. coniferyl alcohol → coniferyl acetate (biochemical reaction): coniferyl alcohol => coniferyl acetate
   enzymatic catalyst: CFAT
4. coniferyl acetate → eugenol (biochemical reaction): coniferyl acetate => eugenol
   enzymatic catalyst: EGS
5. coniferyl acetate → isoeugenol (biochemical reaction): coniferyl acetate => isoeugenol
   enzymatic catalyst: IGS
6. eugenol → eugenol acetate (biochemical reaction): eugenol => eugenol acetate
   enzymatic catalyst: AAT
7. eugenol acetate → eugenol (biochemical reaction): eugenol acetate => eugenol
   enzymatic catalysts: hydrolase, esterase
8. chavicol → chavicol acetate (biochemical reaction): chavicol => chavicol acetate
   enzymatic catalyst: AAT
9. isoeugenol → isoeugenol acetate (biochemical reaction): isoeugenol => isoeugenol acetate
   enzymatic catalyst: AAT
10. cinnamate → p-coumarate (biochemical reaction): cinnamate => p-coumarate
   enzymatic catalyst: C4H
11. phenylalanine → cinnamate (biochemical reaction): phenylalanine => cinnamate
   enzymatic catalyst: PAL
12. p-coumarate → p-coumaroyl-CoA (biochemical reaction): p-coumarate => p-coumaroyl-CoA
   enzymatic catalyst: 4CL
13. p-coumaroyl-CoA + shikimate → p-coumaroyl shikimate (biochemical reaction): p-coumaroyl-CoA + shikimate => p-coumaroyl shikimate
   enzymatic catalyst: HCT
14. p-coumaroyl shikimate → caffeoyl shikimate (biochemical reaction): p-coumaroyl shikimate => caffeoyl shikimate
   enzymatic catalyst: C3′H
15. caffeoyl shikimate → caffeate (biochemical reaction): caffeoyl shikimate => caffeate
   enzymatic catalysts: CSE, esterase
16. caffeate → ferulate (biochemical reaction): caffeate => ferulate
   enzymatic catalyst: CSE
17. caffeoyl-CoA → feruloyl-CoA (biochemical reaction): caffeoyl-CoA => feruloyl-CoA
   enzymatic catalyst: CCoAOMT
18. feruloyl-CoA → coniferyl aldehyde (biochemical reaction): feruloyl-CoA => coniferyl aldehyde
   enzymatic catalyst: CCR
19. coniferyl aldehyde → 5-hydroxyconiferaldehyde (biochemical reaction): coniferyl aldehyde => 5-hydroxyconiferaldehyde
   enzymatic catalyst: F5H
20. 5-hydroxyconiferaldehyde → sinapyl alcohol (biochemical reaction): 5-hydroxyconiferaldehyde => sinapyl alcohol
   enzymatic catalyst: CAD
21. coumaryl alcohol → coumaryl acetate (biochemical reaction): coumaryl alcohol => coumaryl acetate
   enzymatic catalyst: CFAT
22. eugenol acetate transport: clove leaves/buds cytosol → clove leaves/buds plasma membrane (transport): eugenol acetate => eugenol acetate
   enzymatic catalyst: ABC transporter
23. eugenol transport: clove leaves/buds cytosol → clove leaves/buds plasma membrane (transport): eugenol => eugenol
   enzymatic catalyst: ABC transporter

This is PathwayModel (SBML model, repository BIOIN401/Project14-T2PW).

Organism: Homo sapiens